S phase

Organism: Oryza sativa
Source: Plant Reactome R-OSA-9675781; GO: mitotic S phase (GO:0000084)

Parent pathway: Mitosis
Contains the pathways:
- Synthesis of DNA

DNA synthesis occurs in the S phase (synthesis phase) of the cell cycle. The nuclear DNA replicates in semiconservative manner and two copies of the chromosome are formed.
PMID: 12242007, 14756303, 11851910, 17556508, 29971074, 15939553, 14527718, 10798612

Genes (sub-pathways included) (36): FEN1A, MCM2, MCM3, MCM4, MCM5, MCM7, Os01g0204000, Os01g0248600, Os01g0868300, Os02g0511900, Os02g0511901, Os02g0805200, Os04g0588200, Os05g0143400, Os05g0160800, Os05g0235800, Os05g0358200, Os05g0453900, Os07g0406800, Os08g0274700, Os08g0466050, Os09g0520100, Os10g0489200, Os11g0128400, Os12g0124700, Os12g0242900, POLD1, POLD2, RFC1, RFC2, RFC3, RFC4, RFC5, RPA1C, RPA2C, RPA3